HBP1 (HMG-box transcription factor 1)
Homo sapiens, PhosphoSitePlus regulatory sites

Protein type: DNA-binding; Transcription factor
UniProt: O60381

Modified sites with a known effect (10):
- K171 acetylation: AFPHHHWkEETPVRH | process: transcription, inhibited | note: acetylation of the five sites induces transcriptional repression  of the DNMT1 gene, regulates cellular senescence | PMID 23249948
- K297 acetylation: GLLTVECkLDHPFYV | domain AXH | process: transcription, inhibited | note: acetylation of the five sites induces transcriptional repression  of the DNMT1 gene, regulates cellular senescence | PMID 23249948
- K305 acetylation: LDHPFYVkNKGWSSF | domain AXH | process: transcription, inhibited | note: acetylation of the five sites induces transcriptional repression  of the DNMT1 gene, regulates cellular senescence | PMID 23249948
- K307 acetylation: HPFYVKNkGWSSFYP | domain AXH | process: transcription, inhibited | note: acetylation of the five sites induces transcriptional repression  of the DNMT1 gene, regulates cellular senescence | PMID 23249948
- S372 phosphorylation: SAVYVLSsMARQRRA | function: activity, induced; protein stabilization | process: cell growth, inhibited; apoptosis, induced; transcription, altered | other binding: DNA (induced) | note: HBP1-mediated DNMT1 repression and p16 activation | PMID 28348080
- R378 methylation: SSMARQRrASLSCGG | function: protein degradation; ubiquitination | process: cell growth, induced; cytoskeletal reorganization; transcription, inhibited | note: methylation alleviates HBP1-mediated suppression of metastasis and growth of tumor cells | PMID 35941115
- S380 phosphorylation: MARQRRAsLSCGGPG | function: activity, induced; protein stabilization | process: cell growth, inhibited; apoptosis, induced; transcription, altered | other binding: DNA (induced) | note: HBP1-mediated DNMT1 repression and p16 activation | PMID 28348080
- K398 ubiquitylation: FARSGFSkNCGSPGS | function: protein degradation | process: carcinogenesis, induced; cell growth, induced; transcription, induced; DNA repair, inhibited | note: MDM2-induced genomic instability by ubiquitinating HBP | PMID 30816344
- S402 phosphorylation: GFSKNCGsPGSSQLS | function: protein stabilization | PMID 14612426
- K419 acetylation: SLYAKAVkNHSSGTV | function: molecular association, regulation | process: cell cycle regulation; transcription, induced; transcription, inhibited | other binding: DNA (induced) | note: acetylation of the five sites induces transcriptional repression  of the DNMT1 gene, regulates cellular senescence | PMID 21967847; 23249948
